Reaction: (2E,5Z)-Octadienoyl-CoA <-> (3E,5Z)-Octadienoyl-CoA (SABIO-RK)
MetaNetX Reaction: MNXR129010
Rhea Reaction: 49932 49933 49934 49935

Rattus norvegicus: dodecenoyl-CoA isomerase (EC 5.3.3.8), Ehhadh (P07896). Source: Functional characterization of Delta3,Delta2-enoyl-CoA isomerases from rat liver (PMID 11781327).
  (2E,5Z)-Octadienoyl-CoA => (3E,5Z)-Octadienoyl-CoA; tissue liver; rate law Michaelis-Menten; pH 8, 25 °C; Km((2E,5Z)-Octadienoyl-CoA) 4.4e-06 ± 1.2e-06 M, kcat 11 ± 0.92 s^-1, kcat/Km((2E,5Z)-Octadienoyl-CoA) 2.5e+06 M^-1 s^-1
Rattus norvegicus: dodecenoyl-CoA isomerase (EC 5.3.3.8), Eci1 (P23965). Source: Functional characterization of Delta3,Delta2-enoyl-CoA isomerases from rat liver (PMID 11781327).
  (2E,5Z)-Octadienoyl-CoA => (3E,5Z)-Octadienoyl-CoA; tissue liver; rate law Michaelis-Menten; pH 8, 25 °C; Km((2E,5Z)-Octadienoyl-CoA) 8.4e-05 ± 1.8e-05 M, kcat/Km((2E,5Z)-Octadienoyl-CoA) 5.4e+05 M^-1 s^-1, kcat 45 ± 4.8 s^-1
Rattus norvegicus: dodecenoyl-CoA isomerase (EC 5.3.3.8), Eci2 (Q5XIC0). Source: Functional characterization of Delta3,Delta2-enoyl-CoA isomerases from rat liver (PMID 11781327).
  (2E,5Z)-Octadienoyl-CoA => (3E,5Z)-Octadienoyl-CoA; tissue liver; rate law Michaelis-Menten; pH 8, 25 °C; Km((2E,5Z)-Octadienoyl-CoA) 1.6 ± 2.9e-05 M, kcat/Km((2E,5Z)-Octadienoyl-CoA) 1.5e+05 M^-1 s^-1, kcat 26 ± 2.6 s^-1